HIST1H1C: innate immunity interactions
Curated in InnateDB. Organism: Homo sapiens.

EEB physically associates with HIST1H1C (physical association). anti bait coimmunoprecipitation, epithelial cell, prostate gland, PMID 24457600
RNF2 (RING1B) physically associates with HIST1H1C (physical association). coimmunoprecipitation, epithelial cell, prostate gland, PMID 24457600